EC 3.1.3.79: mannosylfructose-phosphate phosphatase

Reaction catalysed:
- beta-D-fructofuranosyl alpha-D-mannopyranoside 6(F)-phosphate + H2O = beta-D-fructofuranosyl alpha-D-mannopyranoside + phosphate
Other names: mannosylfructose-6-phosphate phosphatase; MFPP
Comments:
- Mannosylfructose is the major endogenous osmolyte produced by several alpha-proteobacteria in response to osmotic stress and is synthesized by the sequential action of EC 2.4.1.246 followed by this enzyme.
- While mannosylfructose 6-phosphate is the physiological substrate, the enzyme can use sucrose 6-phosphate very efficiently.
- The F in mannosylfructose 6(F)-phosphate is used to indicate that the fructose residue of sucrose carries the substituent.
Class: Hydrolases (EC 3.-.-.-) > Acting on ester bonds (EC 3.1.-.-) > Phosphoric monoester hydrolases (EC 3.1.3.-)
Rhea reactions: beta-D-fructofuranosyl alpha-D-mannopyranoside 6(F)-phosphate + H2O = beta-D-fructofuranosyl alpha-D-mannopyranoside + phosphate (RHEA:26019)
Pathways recorded on its proteins:
- Carbohydrate metabolism; mannosylfructose biosynthesis; beta-D-fructofuranosyl alpha-D-mannopyranoside from D-fructose 6-phosphate and GDP-alpha-D-mannose (1)

Swiss-Prot proteins (1 in 1 organisms):
- Agrobacterium fabrum (strain C58 / ATCC 33970) (Agrobacterium tumefaciens (strain C58)): mfppA (A9CK30)
